Type: synthetic organic

Targets:
- mechanistic target of rapamycin kinase [MTOR] (inhibitor, inhibition; pIC50 7.7; human; PMID 32069401)
- phosphatidylinositol-4,5-bisphosphate 3-kinase catalytic subunit alpha [PIK3CA] (inhibitor, inhibition; pIC50 9.7; human; PMID 32069401)
- phosphatidylinositol-4,5-bisphosphate 3-kinase catalytic subunit beta [PIK3CB] (inhibitor, inhibition; pIC50 9.2; human; PMID 32069401)
- phosphatidylinositol-4,5-bisphosphate 3-kinase catalytic subunit delta [PIK3CD] (inhibitor, inhibition; pIC50 9.3; human; PMID 32069401)
- phosphatidylinositol-4,5-bisphosphate 3-kinase catalytic subunit gamma [PIK3CG] (inhibitor, inhibition; pIC50 8.9; human; PMID 32069401)

Ligand: compound 15a [PMID: 32069401]